One subsystem of Pseudomonas aeruginosa PA14 (BioModels MODEL2205090001), a genome-scale metabolic model of Pseudomonas aeruginosa UCBPP-PA14: 9 reactions and 20 genes.
The model assigns no subsystems; reactions are grouped by the KEGG pathway of their KEGG reaction, so a group may be only a fragment of its pathway.

1. FMNH2-dependent monooxygenase (methanesulfonate), EC 1.14.14.5, 1.14.14.34
   Reduced FMN + Methanesulfonate + O2 -> Formaldehyde + FMN + H+ + H2O + Sulfite  (cytosol)
   Genes: PA14_19560 or PA14_34190

2. Sulfite reductase (NADPH2), EC 1.8.1.2
   5 H+ + 3 NADPH + Sulfite -> 3 H2O + Hydrogen sulfide + 3 NADP+  (cytosol)
   Genes: PA14_10550 or PA14_40770 or PA14_58560

3. Cysteine synthase, EC 2.5.1.65, 2.5.1.47
   O-Acetyl-L-serine + Hydrogen sulfide -> Acetate + L-Cysteine + H+  (cytosol)
   Genes: PA14_29110 or PA14_52210 or PA14_50660

4. Sulfate adenylyltransferase, EC 2.7.7.4, 2.7.1.25
   ATP + H+ + Sulfate -> Adenosine 5'-phosphosulfate + Diphosphate  (cytosol)
   Genes: PA14_57710 and PA14_57720

5. Adenylyl-sulfate kinase, EC 2.7.1.25, 2.7.7.4
   Adenosine 5'-phosphosulfate + ATP -> ADP + H+ + 3'-Phosphoadenylyl sulfate  (cytosol)
   Genes: PA14_57720 and PA14_57710

6. Phosphoadenylyl-sulfate reductase (thioredoxin), EC 1.8.4.8
   3'-Phosphoadenylyl sulfate + Reduced thioredoxin -> 2 H+ + Adenosine 3',5'-bisphosphate + Sulfite + Oxidized thioredoxin  (cytosol)
   Genes: (PA14_41840 and PA14_11340) or (PA14_41840 and PA14_69200)

7. Serine O-acetyltransferase, EC 2.3.1.30
   Acetyl-CoA + L-Serine <-> O-Acetyl-L-serine + CoA  (cytosol)
   Genes: PA14_14700 or PA14_54880

8. Taurine dioxygenase, EC 1.14.11.17
   2-Oxoglutarate + O2 + Taurine -> Aminoacetaldehyde + CO2 + H+ + Sulfite + Succinate  (cytosol)
   Genes: PA14_12970 or PA14_34750

9. Cyanide sulfurtransferase, EC 2.8.1.1, 2.8.1.2
   HCN + Thiosulfate -> Thiocyanate + H+ + Sulfite  (cytosol)
   Genes: PA14_07690 or PA14_65480 or PA14_47500

Subsystem: Sulfur metabolism